Text mining of the figure suggests these Homo sapiens genes: PDK1, EIF4E, TSC2

Caption: Involvement of the dysregulated PI3K/AKT/mTOR signaling pathway in LM. In the PI3K/AKT/mTOR signaling pathway, the somatic mutations on PIK3CA are specifically discovered in LM-LECs. Also, some LM can present as part of PROS, the inhibitors against PI3K, i.e., LY294002, BYL719 and Wortmannin, may provide a new therapeutic target for the treatment of LM. The mutations on PIK3CA can increase AKT-Thr308 phosphorylation, triggering high cellular proliferative and sprouting potential of LM-LECs, which could be inhibited by the specific small molecular inhibitors, such as ARQ092, MK-2206. MK-2206 may be worthy of further treatment of LM. Sirolimus can potently and specifically inhibit the activity mTOR. PIK3CA mutation can repress ANG2 by conducting phosphorylation-dependent inactivation of FOXO1, which is the essential transcription factors for ANG2 expression. The decreased expression of ANG2 makes lymphatic vessels more stable and muscular. Furthermore, the inhibitors against PI3K, AKT, mTOR, provide a new therapeutic target for the treatment of LM.
Paper: Recent Progress in Lymphangioma. Xiaowei Liu, et al. Front Pediatr. 2021;9:735832. PMC8714844, F3
Pathway figure: Recent Progress in Lymphangioma
